Organism: Homo sapiens
Source: CORUM
Cell line: HeLa cells
Purification: anti tag coimmunoprecipitation
Reference: PMID 17099693

Subunits (2):
- BIRC5 (baculoviral IAP repeat containing 5): Baculoviral IAP repeat-containing protein 5
- XPO1 (exportin 1): Exportin-1

Complex: BIRC5-XPO1 complex
The Survivin-Crm1 interaction is essential for chromosomal passenger complex localization and function.
Synonyms: CRM1-Survivin mitotic complex
Functions: mitotic cell cycle; chromosome, centromeric region
